GRM3
Organism: Homo sapiens
Identifier: Q14832
Protein name: Metabotropic glutamate receptor 3

Regulation collected from pathway and interaction resources:
CALM1 (Calmodulin-1) acts on GRM3 [CellTalkDB, Fantom5, HPRD, iTALK; PMID 32196115, 15494036]
GLS2+SLC17A6 complex acts on GRM3 [CellChatDB, CellPhoneDB; PMID 14612154, 24155668]
GLS2+SLC17A7 complex acts on GRM3 [CellChatDB, CellPhoneDB; PMID 14612154, 24155668]
GLS2+SLC17A8 complex acts on GRM3 [CellChatDB, CellPhoneDB; PMID 14612154, 24155668]
GLS2+SLC1A1 complex acts on GRM3 [CellChatDB, CellPhoneDB; PMID 14612154, 24155668]
GLS2+SLC1A2 complex acts on GRM3 [CellChatDB, CellPhoneDB; PMID 14612154, 24155668]
GLS2+SLC1A3 complex acts on GRM3 [CellChatDB, CellPhoneDB; PMID 14612154, 24155668]
GLS2+SLC1A6 complex acts on GRM3 [CellChatDB, CellPhoneDB; PMID 14612154, 24155668]
GLS2+SLC1A7 complex acts on GRM3 [CellChatDB, CellPhoneDB; PMID 14612154, 24155668]
GLS+SLC17A6 complex acts on GRM3 [CellChatDB, CellPhoneDB; PMID 14612154, 24155668]
GLS+SLC17A7 complex acts on GRM3 [CellChatDB, CellPhoneDB; PMID 14612154, 24155668]
GLS+SLC17A8 complex acts on GRM3 [CellChatDB, CellPhoneDB; PMID 14612154, 24155668]
GLS+SLC1A1 complex acts on GRM3 [CellChatDB, CellPhoneDB; PMID 14612154, 24155668]
GLS+SLC1A2 complex acts on GRM3 [CellChatDB, CellPhoneDB; PMID 14612154, 24155668]
GLS+SLC1A3 complex acts on GRM3 [CellChatDB, CellPhoneDB; PMID 14612154, 24155668]
GLS+SLC1A6 complex acts on GRM3 [CellChatDB, CellPhoneDB; PMID 14612154, 24155668]
GLS+SLC1A7 complex acts on GRM3 [CellChatDB, CellPhoneDB; PMID 14612154, 24155668]
PPM1A (Protein phosphatase 1A) acts on GRM3 [DEPOD, HPRD, Lit-BM-17; PMID 14663150]
188803 acts on GRM3 [Guide2Pharma; PMID 10884552]
33032 acts on GRM3 [Guide2Pharma; PMID 10443583]
Dephosphorylation at Ser845 by PPM1A [DEPOD; PMID 14663150]
Binding partners, no direction known: PICK1 [HPRD, Lit-BM-17; PMID 11891216]

Intercellular roles and location: cell surface, extracellular, intracellular, plasma membrane, plasma membrane transmembrane, receptor, transmembrane